Endolysosomal degradation: Sph transport enabled by NPC1 and STARD3. (Human)
Organism: Homo sapiens
Type: Gene Ontology causal activity model
Gene products: CERS2, NPC1, STARD3

Activities:
1. sphingosine N-acyltransferase activity, enabled by CERS2 [direct assay: PMID 18165233, PMID 20937905]
   sphingosine(1+) (located in cytoplasmic side of endoplasmic reticulum membrane) + very long-chain fatty acyl-CoA(4-) (located in cytoplasmic side of endoplasmic reticulum membrane) => N-acylsphingosine (located in cytoplasmic side of endoplasmic reticulum membrane) [PMID 20937905, PMID 32433614]
   occurs in: cytoplasmic side of endoplasmic reticulum membrane [PMID 36170811]
   part of: ceramide biosynthetic process [PMID 18165233]
2. sphingolipid transfer activity, enabled by NPC1 [direct assay: PMID 36893262]
   sphingosine(1+) (located in endolysosome lumen) => sphingosine(1+) (located in endolysosome membrane) [PMID 18772377]
   occurs in: endolysosome membrane [PMID 36893262]
   part of: sphingolipid catabolic process [PMID 36893262]
3. sphingolipid transfer activity, enabled by STARD3 [curator inference: PMID 37790546]
   sphingosine(1+) (located in endolysosome membrane) => sphingosine(1+) (located in cytoplasmic side of endoplasmic reticulum membrane) [PMID 31537798]
   occurs in: cytoplasmic side of endoplasmic reticulum membrane [PMID 37790546]
   part of: intermembrane sphingolipid transfer [PMID 37790546]